MAPK6 (mitogen-activated protein kinase 6)
Signalling relations curated in SPIKE. Organism: Homo sapiens.

Member of: ERK (family)
Interacts with: HSP90AB1 (Y2H) [PMID 20936779]; HSP90B1 (Y2H) [PMID 20936779]; HSPD1 (Y2H) [PMID 20936779]; ANK3 (Y2H) [PMID 20936779]; PRKCB (IP) [PMID 16189514]; DST (Y2H) [PMID 20936779]; ZNF600 (Y2H) [PMID 20936779]; MAPKAPK5 (Y2H) [PMID 20936779]; CNTRL (Y2H) [PMID 20936779]; CCT3 (Y2H) [PMID 20936779]; CSE1L (Y2H) [PMID 20936779]